EC 1.14.13.40: anthraniloyl-CoA monooxygenase (BRENDA)
Synonyms: 2-aminobenzoyl-CoA monooxygenase/reductase, reductase, anthraniloyl coenzyme A
KEGG pathways: Aminobenzoate degradation; Microbial metabolism in diverse environments
MetaCyc pathways: anthranilate degradation II (aerobic)

Protein in Pseudomonas sp.: studied in [Buder 1989a, Buder 1989b, Langkau 1990, Altenschmidt 1990, Langkau 1995]; and strain K 740 [Lochmeyer 1992]
Reaction and mechanism in Pseudomonas sp.: anthraniloyl-CoA + 2 NAD(P)H + 2 H+ + O2 = 2-amino-5-oxocyclohex-1-enecarboxyl-CoA + H2O + 2 NAD(P)+ (reaction mechanism) [Buder 1989b]
Natural substrates and products in Pseudomonas sp.: 2-aminobenzoyl-CoA + NAD(P)H + O2 -> 2-amino-5-oxocyclohex-1-enecarboxyl-CoA + H2O + NAD(P)+ (pathway of aerobic breakdown of 2-aminobenzoate) [Buder 1989a]; 2-aminobenzoyl-CoA + NAD(P)H + O2 -> 2-amino-5-oxocyclohex-1-enecarboxyl-CoA + H2O + NAD(P)+ (product: product formed under physiological NADH concentration) [Langkau 1990]
Substrates and products in Pseudomonas sp.: 2-aminobenzoyl-CoA + NAD(P)H + O2 -> 2-amino-5-oxocyclohex-1-enecarboxyl-CoA + H2O + NAD(P)+ [Buder 1989a, Altenschmidt 1990]; anthraniloyl-CoA + NADH + H+ + O2 <=> 2-amino-5-oxocyclohex-1-enecarboxyl-CoA + H2O + NAD+ [Buder 1989a, Langkau 1995]; maleimide + NAD(P)H -> succinimide + NAD(P)+ [Buder 1989a]; N-ethylmaleimide + NAD(P)H + H+ -> N-ethylsuccinimide + NAD(P)+ [Buder 1989a, Langkau 1990, Altenschmidt 1990, Langkau 1995]; 2-aminobenzoyl-CoA + NAD(P)H + O2 -> 2-amino-5-oxocyclohex-1-enecarboxyl-CoA + H2O + NAD(P)+ (product: at least 2 different reaction products depending on the concentration of NADH) [Buder 1989b]; 2-aminobenzoyl-CoA + NAD(P)H + O2 -> 2-amino-5-oxocyclohex-1-enecarboxyl-CoA + H2O + NAD(P)+ (product: formation of 3 different products, the non-aromatic product is unstable and releases CO2 and NH3, forming 1,4-cyclohexadione) [Langkau 1990]; 2-aminobenzoyl-CoA + NAD(P)H + O2 -> 2-amino-5-oxocyclohex-1-enecarboxyl-CoA + H2O + NAD(P)+ (i.e. anthraniloyl-CoA) [Langkau 1995]; 2-hydroxybenzoyl-CoA + NAD(P)H + O2 -> ? (i.e. salicoyl-CoA, weak substrate, is probably monooxygenated but not hydrogenated) [Langkau 1995]; 2-aminobenzoyl-CoA + NAD(P)H + O2 -> 2-amino-5-oxocyclohex-1-enecarboxyl-CoA + H2O + NAD(P)+ (product: 7 different products are formed, pattern is dependent on pH) [Lochmeyer 1992]
Cofactors in Pseudomonas sp.: FAD (flavoprotein) [Buder 1989a, Buder 1989b, Langkau 1990]; FAD (approximately 2 mol noncovalently bound FAD per mol of enzyme) [Buder 1989a]; NADH [Buder 1989a, Buder 1989b, Langkau 1990, Langkau 1995]; NADPH (enzyme is less active with NADPH than with NADH) [Buder 1989a]; NADPH [Langkau 1990]; FAD [Altenschmidt 1990]; FAD (the three dimeric forms alphaalpha, alpha'alpha' and alphaalpha' differ in their mode of binding FAD) [Langkau 1995]; ATP (requirement) [Lochmeyer 1992]
Metals and ions in Pseudomonas sp.: Mg2+ (requirement) [Lochmeyer 1992]
Inhibitors (-) in Pseudomonas sp.: 2-aminobenzoyl-CoA (substrate inhibition above 0.15 mM) [Buder 1989a]; 4-hydroxymercuribenzoate (at least 90% inhibition at 0.2 mM) [Buder 1989a]; 5,5'-dithiobis(2-nitrobenzoate) (at least 90% inhibition at 0.2 mM) [Buder 1989a]; AgNO3 (at least 90% inhibition at 0.01 mM) [Buder 1989a]; HgSO4 (at least 90% inhibition at 0.1 mM) [Buder 1989a]
KM in Pseudomonas sp.: 0.005 mM for O2 (value below) [Buder 1989a]; 0.025 mM for 2-aminobenzoyl-CoA (value below) [Buder 1989a]; 0.042 mM for NADH [Buder 1989a]; 0.25 mM for N-ethylmaleimide [Buder 1989a]; 0.5 mM for NADPH [Buder 1989a]; 0.026 mM for NADH [Langkau 1995]; 0.47 mM for N-ethylmaleimide [Langkau 1995]; 0.02 mM for 2-aminobenzoyl-CoA (value below, cell extract) [Lochmeyer 1992]
kcat in Pseudomonas sp.: 70.8 s-1 for 2-aminobenzoyl-CoA [Buder 1989a]
Specific activity in Pseudomonas sp.: 25 µmol/min/mg [Buder 1989a]; specific activity of isolated and reconstituted enzyme in different fractions after purification [Langkau 1995]; 0.015 µmol/min/mg (cell extract) [Lochmeyer 1992]
Subunits in Pseudomonas sp.: dimer (2 * 85000 SDS-PAGE, probably alpha2 dimer, may exist in three dimeric forms: 1. alpha,alpha, 2. alpha',alpha', 3. alpha,alpha', where alpha' may be a subunit with a different conformation) [Buder 1989a]; dimer (alpha2 homodimer) [Altenschmidt 1990]; dimer (three dimeric forms: 1. alpha,alpha, 2. alpha',alpha', 3. alpha,alpha') [Langkau 1995]
Molecular weight in Pseudomonas sp.: 85000 Da (SDS-PAGE) [Buder 1989a]; 170000 Da (gel filtration) [Buder 1989a]
pH optimum in Pseudomonas sp.: 8 (2-aminobenzoyl-CoA + NADH) [Buder 1989a]; 7 [Lochmeyer 1992]
Thermal stability in Pseudomonas sp.: 40 °C (unstable above) [Buder 1989a]; 50% loss of activity in 2 days when stored highly concentrated, in dilute solutions it loses 50% of activity in 2 min, NADH, FAD and 2-aminobenzoyl CoA enhance stability [Langkau 1995]; 25 °C (50% loss of activity in 2 days when stored highly concentrated) [Langkau 1995]
Storage in Pseudomonas sp.: -196°C stable for at least 6 months [Buder 1989a]; -196°C stable [Langkau 1995]
Cloning in Pseudomonas sp.: plasmid encodes 2 enzymes: 2-aminobenzoate CoA ligase and 2-aminobenzoyl CoA monooxygenase/reductase [Altenschmidt 1990]
Purification in Pseudomonas sp.: apparent homogeneity [Buder 1989b]

Protein in Aromatoleum evansii: studied in [Schuhle 2001, Torres 1999, Bergner 2015]
Natural substrates and products in Aromatoleum evansii: anthraniloyl-CoA + 2 NAD(P)H + 2 H+ + O2 -> 2-amino-5-oxocyclohex-1-enecarboxyl-CoA + H2O + 2 NAD(P)+ (the enzyme participates in a pathway for the degradation of aromatic compounds in Azoarcus evansii) [Bergner 2015]
Substrates and products in Aromatoleum evansii: 2-aminobenzoyl-CoA + NAD(P)H + O2 -> 2-amino-5-oxocyclohex-1-enecarboxyl-CoA + H2O + NAD(P)+ (reaction mechanism) [Torres 1999]; anthraniloyl-CoA + 2 NAD(P)H + 2 H+ + O2 -> 2-amino-5-oxocyclohex-1-enecarboxyl-CoA + H2O + 2 NAD(P)+ (the enzyme catalyzes the monooxygenation of anthranoyl-CoA to 5-hydroxyl-2-aminobenzoyl-CoA and the subsequent reduction to the dearomatized product 2-amino-5-oxo-cyclohex-1-ene-1-carbonyl-CoA. The two reactions occur in separate domains, termed the monooxygenase and reductase domain. Binding studies with 2-aminobenzoyl-CoA and p-hydroxybenzaldehyde as probes for the monooxygenase and reductase domain, respectively, indicate that two functionally distinct and independent active sites exist) [Bergner 2015]
Cofactors in Aromatoleum evansii: FAD (the monooxygenase domain contains FAD) [Bergner 2015]; FMN (the reductase domain utilizes FMN for the reduction of the intermediate 5-hydroxyl-2-aminobenzoyl-CoA) [Bergner 2015]
Function in Aromatoleum evansii: metabolism (the enzyme participates in a pathway for the degradation of aromatic compounds in Azoarcus evansii) [Bergner 2015]
Subunits in Aromatoleum evansii: homodimer (it is proposed that the monooxygenase and reductase domain of opposite peptide chains are involved in the transformation of anthranoyl-CoA to 2-amino-5-oxo-cyclohex-1-ene-1-carbonyl-CoA) [Bergner 2015]
Molecular weight in Aromatoleum evansii: 87000 Da (calculated from deduced amino acid sequence) [Schuhle 2001]; 165000 Da [Bergner 2015]
Cloning in Aromatoleum evansii: enzyme is a fusion protein of a monooxygenase and a reductase, plasmid also encodes enzymes of beta-oxidation [Schuhle 2001]; expression in Escherichia coli BL21 [Bergner 2015]
Names used in Aromatoleum evansii: ACMR [Bergner 2015]; anthranoyl-CoA monooxygenase/reductase [Bergner 2015]

Protein in Pseudomonas sp. KB740: studied in [Buder 1989a, Buder 1989b, Altenschmidt 1990, Langkau 1995]
Natural substrates and products in Pseudomonas sp. KB740: 2-aminobenzoyl-CoA + NAD(P)H + O2 -> 2-amino-5-oxocyclohex-1-enecarboxyl-CoA + H2O + NAD(P)+ (pathway of aerobic breakdown of 2-aminobenzoate) [Buder 1989a]
Substrates and products in Pseudomonas sp. KB740: 2-aminobenzoyl-CoA + NAD(P)H + O2 -> 2-amino-5-oxocyclohex-1-enecarboxyl-CoA + H2O + NAD(P)+ [Buder 1989a, Altenschmidt 1990]; anthraniloyl-CoA + NADH + H+ + O2 <=> 2-amino-5-oxocyclohex-1-enecarboxyl-CoA + H2O + NAD+ [Buder 1989a, Langkau 1995]; maleimide + NAD(P)H -> succinimide + NAD(P)+ [Buder 1989a]; N-ethylmaleimide + NAD(P)H + H+ -> N-ethylsuccinimide + NAD(P)+ [Buder 1989a, Altenschmidt 1990, Langkau 1995]; 2-aminobenzoyl-CoA + NAD(P)H + O2 -> 2-amino-5-oxocyclohex-1-enecarboxyl-CoA + H2O + NAD(P)+ (product: at least 2 different reaction products depending on the concentration of NADH) [Buder 1989b]; 2-aminobenzoyl-CoA + NAD(P)H + O2 -> 2-amino-5-oxocyclohex-1-enecarboxyl-CoA + H2O + NAD(P)+ (i.e. anthraniloyl-CoA) [Langkau 1995]; 2-hydroxybenzoyl-CoA + NAD(P)H + O2 -> ? (i.e. salicoyl-CoA, weak substrate, is probably monooxygenated but not hydrogenated) [Langkau 1995]; 2-aminobenzoyl-CoA + NAD(P)H + O2 -> 2-amino-5-oxocyclohex-1-enecarboxyl-CoA + H2O + NAD(P)+ (product: 7 different products are formed, pattern is dependent on pH) [Lochmeyer 1992]

Protein in Pseudomonas sp. K172: and strain K 740 [Lochmeyer 1992]
Substrates and products in Pseudomonas sp. K172: 2-aminobenzoyl-CoA + NAD(P)H + O2 -> 2-amino-5-oxocyclohex-1-enecarboxyl-CoA + H2O + NAD(P)+ (product: 7 different products are formed, pattern is dependent on pH) [Lochmeyer 1992]

Protein in Aromatoleum evansii KB740: studied in [Schuhle 2001]

References:
[Buder 1989a] Buder, R.; Fuchs, G. 2-Aminobenzoyl-CoA monooxygenase/reductase, a novel type of flavoenzyme. Purification and some properties of the enzyme (1989), Eur. J. Biochem., 185, 629-635.
[Buder 1989b] Buder, R.; Ziegler, K.; Fuchs, G.; Langkau, B.; Ghisla, S. 2-Aminobenzoyl-CoA monooxygenase/reductase, a novel type of flavoenzyme. Studies on the stoichiometry and the course of the reaction (1989), Eur. J. Biochem., 185, 637-643.
[Langkau 1990] Langkau, B.; Ghisla, S.; Buder, R.; Ziegler, K.; Fuchs, G. 2-Aminobenzoyl-CoA monooxygenase/reductase, a novel type of flavoenzyme. Identification of the reaction products (1990), Eur. J. Biochem., 191, 365-371.
[Altenschmidt 1990] Altenschmidt, U.; Eckerskorn, C.; Fuchs, G. Evidence that enzymes of a novel aerobic 2-amino-benzoate metabolism in denitrifying Pseudomonas are coded on a small plasmid (1990), Eur. J. Biochem., 194, 647-653.
[Schuhle 2001] Schuhle, K.; Jahn, M.; Ghisla, S.; Fuchs, G. Two similar gene clusters coding for enzymes of a new type of aerobic 2-aminobenzoate (anthranilate) metabolism in the bacterium Azoarcus evansii (2001), J. Bacteriol., 183, 5268-5278.
[Torres 1999] Torres, R.A.; Bruice, T.C. Theoretical investigation of the [1,2]-sigmatropic hydrogen migration in the mechanism of oxidation of 2-aminobenzoyl-CoA by 2-aminobenzoyl-CoA monooxygenase/reductase (1999), Proc. Natl. Acad. Sci. USA, 96, 14748-14752.
[Langkau 1995] Langkau, B.; Vock, P.; Massey, V.; Fuchs, G.; Ghisla, S. 2-Aminobenzoyl-CoA monooxygenase/reductase. Evidence for two distinct loci catalyzing substrate monooxygenation and hydrogenation (1995), Eur. J. Biochem., 230, 676-685.
[Lochmeyer 1992] Lochmeyer, C.; Koch, J.; Fuchs, G. Anaerobic degradation of 2-aminobenzoic acid (anthranilic acid) via benzoyl-coenzyme A (CoA) and cyclohex-1-enecarboxyl-CoA in a denitrifying bacterium (1992), J. Bacteriol., 174, 3621-3628.
[Bergner 2015] Bergner, T.; Pavkov-Keller, T.; Kreuzer, K.; Kowaliuk, J.; Plank, M.; Runggatscher, K.; Turrini, N.G.; Zucol, B.; Wallner, S.; Faber, K.; Gruber, K.; Macheroux, P. Anthranoyl-CoA monooxygenase/reductase from Azoarcus evansii possesses both FMN and FAD in two distinct and independent active sites (2015), Biochim. Biophys. Acta, 1854, 890-896 .